Ligand: DHEAS (made or released through SULT2A1)
Organism: Homo sapiens

Receptors in cell-cell communication lists:
1. PPARA (Peroxisome proliferator-activated receptor alpha): listed by CellChatDB v2; DHEAS signalling; non-protein signaling
2. PPARD (Peroxisome proliferator-activated receptor delta): listed by CellChatDB v2; DHEAS signalling; non-protein signaling
3. PPARG (Peroxisome proliferator-activated receptor gamma): listed by CellChatDB v2; DHEAS signalling; non-protein signaling